Ranitidine
Rattus norvegicus, Comparative Toxicogenomics Database, MeSH D011899

Ranitidine results in decreased expression of protein:
- Cxcl1, Mpo (PMID 12023551)

Ranitidine results in decreased activity of protein:
- Hrh2 (PMID 22995146)

Ranitidine results in increased expression of protein:
- Il1b (PMID 15265675)

Ranitidine results in increased expression of mRNA:
- Mapkapk2 (PMID 16415329)

Interactions in context:
- Ranitidine affects the reaction [Paraoxon results in decreased activity of ACHE protein] (PMID 15669039)
- Heparin inhibits the reaction [[Lipopolysaccharides co-treated with Ranitidine] results in increased expression of ACKR3 mRNA] (PMID 16401727)
- [Lipopolysaccharides co-treated with Ranitidine] results in increased expression of ACKR3 mRNA (PMID 16401727)
- Ranitidine promotes the reaction [Lipopolysaccharides results in increased expression of ACKR3 mRNA] (PMID 16415329)
- Heparin inhibits the reaction [[Lipopolysaccharides co-treated with Ranitidine] results in increased expression of ADAMTS1 mRNA] (PMID 16401727)
- [Lipopolysaccharides co-treated with Ranitidine] results in increased expression of ADAMTS1 mRNA (PMID 16401727)
- Ranitidine promotes the reaction [Lipopolysaccharides results in increased expression of ADAMTS1 mRNA] (PMID 16415329)
- Quercetin inhibits the reaction [[Ranitidine co-treated with Diclofenac] results in decreased expression of ALB protein] (PMID 28400101)
- [Ranitidine co-treated with Diclofenac] results in decreased expression of ALB protein (PMID 28400101)
- [Lipopolysaccharides co-treated with Ranitidine] results in increased expression of ALDOA mRNA (PMID 16415329)
- Ranitidine inhibits the reaction [Lipopolysaccharides results in increased expression of AMOTL2 mRNA] (PMID 16415329)
- [Lipopolysaccharides co-treated with Ranitidine] results in increased expression of APS mRNA (PMID 16415329)
- Ranitidine promotes the reaction [Lipopolysaccharides results in increased expression of ARHB mRNA] (PMID 16415329)
- [Lipopolysaccharides co-treated with Ranitidine] results in increased expression of ARHGEF11 mRNA (PMID 16415329)
- [Lipopolysaccharides co-treated with Ranitidine] results in increased expression of ATF3 mRNA (PMID 16401727)
- Ranitidine promotes the reaction [Lipopolysaccharides results in increased expression of ATF3 mRNA] (PMID 16415329)
- Heparin inhibits the reaction [[Lipopolysaccharides co-treated with Ranitidine] results in increased expression of ATP1B1 mRNA] (PMID 16401727)
- [Lipopolysaccharides co-treated with Ranitidine] results in increased expression of ATP1B1 mRNA (PMID 16401727)
- Ranitidine inhibits the reaction [Lipopolysaccharides results in decreased expression of ATP1B1 mRNA] (PMID 16415329)
- Ranitidine inhibits the reaction [Aspirin results in increased expression of BAX protein] (PMID 30885738)
- Ranitidine promotes the reaction [Lipopolysaccharides results in increased expression of BHLHE40 mRNA] (PMID 16415329)
- Ranitidine inhibits the reaction [Lipopolysaccharides results in decreased expression of BMP2 mRNA] (PMID 16415329)
- [Lipopolysaccharides co-treated with Ranitidine] results in increased expression of BNIP3 mRNA (PMID 16401727, 16415329)
- [Lipopolysaccharides co-treated with Ranitidine] results in increased expression of BTG2 mRNA (PMID 16401727)
- Ranitidine promotes the reaction [Lipopolysaccharides results in increased expression of BTG2 mRNA] (PMID 16415329)
- Ranitidine inhibits the reaction [Aspirin results in increased expression of CASP3 mRNA] (PMID 30885738)
- Ranitidine inhibits the reaction [Aspirin results in increased expression of CASP3 protein] (PMID 30885738)
- Ranitidine inhibits the reaction [Indomethacin results in increased expression of CASP3 mRNA] (PMID 29523851, 30580614)
- Ranitidine inhibits the reaction [Indomethacin results in increased expression of CASP3 protein] (PMID 28648817)
- Ranitidine inhibits the reaction [Indomethacin results in decreased activity of CAT protein] (PMID 16397915)
- Ranitidine inhibits the reaction [Indomethacin results in increased activity of CAT protein] (PMID 16169175, 17895592, 18087811)
- Ranitidine promotes the reaction [Lipopolysaccharides results in increased expression of CCNL1 mRNA] (PMID 16415329)
- [Lipopolysaccharides co-treated with Ranitidine] results in decreased expression of CDK6 mRNA (PMID 16415329)
- Ranitidine promotes the reaction [Lipopolysaccharides results in increased expression of CREM mRNA] (PMID 16415329)
- Heparin inhibits the reaction [[Lipopolysaccharides co-treated with Ranitidine] results in increased expression of CSF3 mRNA] (PMID 16401727)
- [Lipopolysaccharides co-treated with Ranitidine] results in increased expression of CSF3 mRNA (PMID 16401727)
- [Lipopolysaccharides co-treated with Ranitidine] results in increased expression of CTSL mRNA (PMID 16415329)
- Heparin inhibits the reaction [[Lipopolysaccharides co-treated with Ranitidine] results in increased expression of CXCL2 mRNA] (PMID 16401727)
- Heparin inhibits the reaction [Ranitidine promotes the reaction [Lipopolysaccharides results in increased expression of CXCL2 protein]] (PMID 16401727)
- [Lipopolysaccharides co-treated with Ranitidine] results in increased expression of CXCL2 mRNA (PMID 16401727)
- Pentoxifylline inhibits the reaction [[Ranitidine co-treated with Lipopolysaccharides] results in increased expression of CXCL2 protein] (PMID 17698507)
- [Ranitidine co-treated with Lipopolysaccharides] results in increased expression of CXCL2 protein (PMID 17698507)
- Ranitidine promotes the reaction [Lipopolysaccharides results in increased expression of CXCL2 mRNA] (PMID 16415329)
- Ranitidine promotes the reaction [Lipopolysaccharides results in increased expression of CXCL2 protein] (PMID 16401727)
- Ranitidine inhibits the reaction [Indomethacin results in decreased expression of DDAH1 mRNA] (PMID 29523851)
- [Lipopolysaccharides co-treated with Ranitidine] results in increased expression of DDIT4 mRNA (PMID 16415329)
- Ranitidine promotes the reaction [Lipopolysaccharides results in increased expression of DIO3 mRNA] (PMID 16415329)
- [Lipopolysaccharides co-treated with Ranitidine] results in increased expression of DUSP1 mRNA (PMID 16415329)
- Ranitidine promotes the reaction [Lipopolysaccharides results in increased expression of EFNA1 mRNA] (PMID 16415329)
- [Lipopolysaccharides co-treated with Ranitidine] results in decreased expression of EGFL7 mRNA (PMID 16415329)
- Ranitidine inhibits the reaction [Indomethacin results in increased expression of EGFR mRNA] (PMID 29523851)
- Heparin inhibits the reaction [[Lipopolysaccharides co-treated with Ranitidine] results in increased expression of EGLN3 mRNA] (PMID 16401727)
- [Lipopolysaccharides co-treated with Ranitidine] results in increased expression of EGLN3 mRNA (PMID 16401727, 16415329)
- [Lipopolysaccharides co-treated with Ranitidine] results in increased expression of EGR1 mRNA (PMID 16401727)
- Ranitidine promotes the reaction [Lipopolysaccharides results in increased expression of EGR1 mRNA] (PMID 16415329)
- Ranitidine inhibits the reaction [Lipopolysaccharides results in decreased expression of F3 mRNA] (PMID 16415329)
- [Lipopolysaccharides co-treated with Ranitidine] results in increased expression of FGF23 mRNA (PMID 16415329)
- [Lipopolysaccharides co-treated with Ranitidine] results in increased expression of FOS mRNA (PMID 16415329)
- Ranitidine promotes the reaction [Lipopolysaccharides results in increased expression of FOSL2 mRNA] (PMID 16415329)
- [Lipopolysaccharides co-treated with Ranitidine] results in increased expression of FOXQ1 mRNA (PMID 16415329)
- [Lipopolysaccharides co-treated with Ranitidine] results in increased expression of FST mRNA (PMID 16415329)
- Ranitidine promotes the reaction [Lipopolysaccharides results in increased expression of FST mRNA] (PMID 16415329)
- [Lipopolysaccharides co-treated with Ranitidine] results in increased expression of GADD45A mRNA (PMID 16415329)
- Ranitidine inhibits the reaction [GAST protein modified form results in increased secretion of Acids] (PMID 2470453)
- [Lipopolysaccharides co-treated with Ranitidine] results in increased expression of GOT1 mRNA (PMID 16415329)
- Heparin inhibits the reaction [[Lipopolysaccharides co-treated with Ranitidine] results in increased expression of GZMB mRNA] (PMID 16401727)
- [Lipopolysaccharides co-treated with Ranitidine] results in increased expression of GZMB mRNA (PMID 16401727)
- [Lipopolysaccharides co-treated with Ranitidine] results in increased expression of H2A mRNA (PMID 16415329)
- Ranitidine inhibits the reaction [Indomethacin results in decreased expression of HMOX1 mRNA] (PMID 30580614)
- Ranitidine promotes the reaction [Lipopolysaccharides results in increased expression of HMOX1 mRNA] (PMID 16415329)
- [Lipopolysaccharides co-treated with Ranitidine] results in decreased expression of HNF4A mRNA (PMID 16415329)
- [Lipopolysaccharides co-treated with Ranitidine] results in increased expression of HOMER1 mRNA (PMID 16415329)
- [Lipopolysaccharides co-treated with Ranitidine] results in increased expression of HOXA5 mRNA (PMID 16415329)
- Ranitidine binds to and results in decreased activity of HRH2 protein (PMID 16143415)
- Ranitidine inhibits the reaction [Dimaprit binds to and results in increased activity of HRH2 protein] (PMID 16143415)
- Ranitidine inhibits the reaction [Melitten results in increased activity of HRH2 protein] (PMID 22995146)
- [Lipopolysaccharides co-treated with Ranitidine] results in increased expression of HSPA1A mRNA (PMID 16415329)
- Ranitidine promotes the reaction [Lipopolysaccharides results in increased expression of HSPB8 mRNA] (PMID 16415329)
- Ranitidine inhibits the reaction [Lipopolysaccharides results in decreased expression of ID2 mRNA] (PMID 16415329)
- Ranitidine inhibits the reaction [Lipopolysaccharides results in decreased expression of ID4 mRNA] (PMID 16415329)
- [IFNG protein co-treated with IL1A protein co-treated with TNF protein co-treated with lipopolysaccharide, Escherichia coli O111 B4] results in increased susceptibility to Ranitidine (PMID 19362101)
- Ranitidine promotes the reaction [Lipopolysaccharides results in increased expression of IFNG mRNA] (PMID 16415329)
- Ranitidine promotes the reaction [Lipopolysaccharides results in increased expression of IFNG protein] (PMID 16415329, 17698507)
- [Lipopolysaccharides co-treated with Ranitidine] results in increased expression of IFRD1 mRNA (PMID 16415329)
- Heparin inhibits the reaction [[Lipopolysaccharides co-treated with Ranitidine] results in increased expression of IGSF10 mRNA] (PMID 16401727)
- [Lipopolysaccharides co-treated with Ranitidine] results in increased expression of IGSF10 mRNA (PMID 16401727)
- Ranitidine promotes the reaction [Lipopolysaccharides results in increased expression of IL10 protein] (PMID 17698507)
- Pentoxifylline inhibits the reaction [Ranitidine promotes the reaction [Lipopolysaccharides results in increased expression of IL1B protein]] (PMID 17698507)
- Ranitidine inhibits the reaction [Capsaicin results in increased expression of IL1B protein] (PMID 15265675)
- Ranitidine inhibits the reaction [Indomethacin results in increased expression of IL1B mRNA] (PMID 30580614)
- Ranitidine promotes the reaction [Lipopolysaccharides results in increased expression of IL1B protein] (PMID 17698507)
- Ranitidine inhibits the reaction [Indomethacin results in increased expression of IL4 protein] (PMID 29523851)
- Heparin inhibits the reaction [[Lipopolysaccharides co-treated with Ranitidine] results in increased expression of IL6 mRNA] (PMID 16401727)
- [Lipopolysaccharides co-treated with Ranitidine] results in increased expression of IL6 mRNA (PMID 16401727)
- Pentoxifylline inhibits the reaction [Ranitidine promotes the reaction [Lipopolysaccharides results in increased expression of IL6 protein]] (PMID 17698507)
- Ranitidine inhibits the reaction [Capsaicin results in increased expression of IL6 protein] (PMID 15265675)
- Ranitidine inhibits the reaction [Indomethacin results in increased expression of IL6 protein] (PMID 28648817)
- Ranitidine promotes the reaction [Lipopolysaccharides results in increased expression of IL6 protein] (PMID 16415329, 17698507)
- [Lipopolysaccharides co-treated with Ranitidine] results in decreased expression of INHBE mRNA (PMID 16415329)
- Ranitidine inhibits the reaction [Lipopolysaccharides results in decreased expression of INSIG1 mRNA] (PMID 16415329)
- Ranitidine inhibits the reaction [Lipopolysaccharides results in decreased expression of INSIG2 mRNA] (PMID 16415329)
- Ranitidine promotes the reaction [Lipopolysaccharides results in increased expression of IRS2 mRNA] (PMID 16415329)
- Ranitidine promotes the reaction [Lipopolysaccharides results in increased expression of ITPKC mRNA] (PMID 16415329)
- Ranitidine promotes the reaction [Lipopolysaccharides results in increased expression of JUN mRNA] (PMID 16415329)
- Heparin inhibits the reaction [[Lipopolysaccharides co-treated with Ranitidine] results in increased expression of KLF4 mRNA] (PMID 16401727)
- [Lipopolysaccharides co-treated with Ranitidine] results in increased expression of KLF4 mRNA (PMID 16401727, 16415329)
- Ranitidine promotes the reaction [Lipopolysaccharides results in increased expression of KLF6 mRNA] (PMID 16415329)
- [Lipopolysaccharides co-treated with Ranitidine] results in increased expression of MAPKAPK2 mRNA (PMID 16401727, 16415329)
- Ranitidine inhibits the reaction [Ethanol results in increased secretion of and results in increased activity of MMP9 protein] (PMID 17603938)
- Ranitidine inhibits the reaction [Indomethacin results in increased expression of MMP9 protein] (PMID 29523851)
- Ranitidine inhibits the reaction [Aspirin results in increased expression of MPO protein] (PMID 30885738)
- Ranitidine inhibits the reaction [Indomethacin results in increased activity of MPO protein] (PMID 16169175, 17895592, 18726076)
- Ranitidine promotes the reaction [Lipopolysaccharides results in increased expression of MYC mRNA] (PMID 16415329)
- [Lipopolysaccharides co-treated with Ranitidine] results in increased expression of NEDD4L mRNA (PMID 16415329)
- Ranitidine inhibits the reaction [Indomethacin results in decreased expression of NFE2L2 mRNA] (PMID 28648817)
- Ranitidine inhibits the reaction [Capsaicin results in increased expression of NGF protein] (PMID 15265675)
- [Lipopolysaccharides co-treated with Ranitidine] results in increased expression of NOCT mRNA (PMID 16415329)
- Ranitidine inhibits the reaction [Indomethacin results in increased activity of NOS2 protein] (PMID 16169175)
- Ranitidine inhibits the reaction [Indomethacin results in decreased expression of NQO1 protein] (PMID 30580614)
- [Lipopolysaccharides co-treated with Ranitidine] results in increased expression of NR4A1 mRNA (PMID 16415329)
- [Lipopolysaccharides co-treated with Ranitidine] results in increased expression of NUPR1 mRNA (PMID 16415329)
- [Lipopolysaccharides co-treated with Ranitidine] results in increased expression of P4HA1 mRNA (PMID 16415329)
- [Lipopolysaccharides co-treated with Ranitidine] results in increased expression of PFKL mRNA (PMID 16415329)
- Ranitidine promotes the reaction [Lipopolysaccharides results in increased expression of PPP1R15A mRNA] (PMID 16415329)
- Ranitidine inhibits the reaction [Lipopolysaccharides results in increased expression of PREB mRNA] (PMID 16415329)
- Heparin inhibits the reaction [[Lipopolysaccharides co-treated with Ranitidine] results in increased expression of PTGS2 mRNA] (PMID 16401727)
- [Lipopolysaccharides co-treated with Ranitidine] results in increased expression of PTGS2 mRNA (PMID 16401727)
- Ranitidine inhibits the reaction [Indomethacin results in increased expression of PTGS2 mRNA] (PMID 29523851)
- Ranitidine promotes the reaction [Lipopolysaccharides results in increased expression of PTGS2 mRNA] (PMID 16415329)
- Ranitidine promotes the reaction [Lipopolysaccharides results in increased expression of PVR mRNA] (PMID 16415329)
- Heparin inhibits the reaction [[Lipopolysaccharides co-treated with Ranitidine] results in increased expression of RAC1 mRNA] (PMID 16401727)
- [Lipopolysaccharides co-treated with Ranitidine] results in increased expression of RAC1 mRNA (PMID 16401727)
- Ranitidine inhibits the reaction [Indomethacin results in increased expression of RELA mRNA] (PMID 30580614)
- Ranitidine inhibits the reaction [Indomethacin results in increased expression of RELA protein] (PMID 28648817)
- Ranitidine promotes the reaction [Lipopolysaccharides results in increased expression of RGS2 mRNA] (PMID 16415329)
- Ranitidine promotes the reaction [Lipopolysaccharides results in increased expression of RGS4 mRNA] (PMID 16415329)
- Heparin inhibits the reaction [Ranitidine promotes the reaction [Lipopolysaccharides results in increased expression of SERPINE1 protein]] (PMID 16401727)
- [Lipopolysaccharides co-treated with Ranitidine] results in increased expression of SERPINE1 mRNA (PMID 16401727)
- Pentoxifylline inhibits the reaction [Ranitidine promotes the reaction [Lipopolysaccharides results in increased expression of SERPINE1 protein]] (PMID 17698507)
- Ranitidine promotes the reaction [Lipopolysaccharides results in increased expression of SERPINE1 mRNA] (PMID 16415329)
- Ranitidine promotes the reaction [Lipopolysaccharides results in increased expression of SERPINE1 protein] (PMID 17698507)
- [Lipopolysaccharides co-treated with Ranitidine] results in decreased expression of SHANK3 mRNA (PMID 16415329)
- [Lipopolysaccharides co-treated with Ranitidine] results in increased expression of SIK1 mRNA (PMID 16415329)
- Ranitidine promotes the reaction [Lipopolysaccharides results in increased expression of SIK1 mRNA] (PMID 16415329)
- [Lipopolysaccharides co-treated with Ranitidine] results in increased expression of SLC16A6 mRNA (PMID 16415329)
- [Lipopolysaccharides co-treated with Ranitidine] results in increased expression of SLC20A1 mRNA (PMID 16415329)
- SLC22A1 protein results in increased uptake of Ranitidine (PMID 16006492)
- SLC22A2 protein results in increased uptake of Ranitidine (PMID 16006492)
- Penicillin G inhibits the reaction [SLC22A8 protein results in increased uptake of Ranitidine] (PMID 15319347)
- Probenecid promotes the reaction [SLC22A8 protein results in increased uptake of Ranitidine] (PMID 15319347)
- Ranitidine inhibits the reaction [SLC22A8 protein results in increased uptake of Cimetidine] (PMID 15319347)
- SLC22A8 protein results in increased uptake of Ranitidine (PMID 15319347, 16006492)
- Ranitidine promotes the reaction [Lipopolysaccharides results in increased expression of SLC2A1 mRNA] (PMID 16415329)
- Ranitidine promotes the reaction [Lipopolysaccharides results in increased expression of SLC38A2 mRNA] (PMID 16415329)
- Heparin inhibits the reaction [[Lipopolysaccharides co-treated with Ranitidine] results in increased expression of SLC5A3 mRNA] (PMID 16401727)
- [Lipopolysaccharides co-treated with Ranitidine] results in increased expression of SLC5A3 mRNA (PMID 16401727)
- Heparin inhibits the reaction [[Lipopolysaccharides co-treated with Ranitidine] results in increased expression of SLK mRNA] (PMID 16401727)
- [Lipopolysaccharides co-treated with Ranitidine] results in increased expression of SLK mRNA (PMID 16401727)
- Ranitidine promotes the reaction [Lipopolysaccharides results in increased expression of SPHK1 mRNA] (PMID 16415329)
- Heparin inhibits the reaction [[Lipopolysaccharides co-treated with Ranitidine] results in increased expression of TFRC mRNA] (PMID 16401727)
- [Lipopolysaccharides co-treated with Ranitidine] results in increased expression of TFRC mRNA (PMID 16401727)
- Ranitidine inhibits the reaction [Aspirin results in increased expression of TNF protein] (PMID 30885738)
- Ranitidine inhibits the reaction [Capsaicin results in increased expression of TNF protein] (PMID 15265675)
- Ranitidine inhibits the reaction [Indomethacin results in increased expression of TNF protein] (PMID 28648817, 29523851)
- Ranitidine inhibits the reaction [Lipopolysaccharides results in increased expression of TNF protein] (PMID 12023551)
- Ranitidine promotes the reaction [Lipopolysaccharides results in increased expression of TNF protein] (PMID 17698507)
- Ranitidine promotes the reaction [Lipopolysaccharides results in increased expression of TNFAIP6 mRNA] (PMID 16415329)
- Ranitidine promotes the reaction [Lipopolysaccharides results in increased expression of TNFRSF12A mRNA] (PMID 16415329)
- [Lipopolysaccharides co-treated with Ranitidine] results in increased expression of TPM3 mRNA (PMID 16415329)
- [Lipopolysaccharides co-treated with Ranitidine] results in increased expression of TRAK2 mRNA (PMID 16415329)
- [Lipopolysaccharides co-treated with Ranitidine] results in increased expression of UBE2B mRNA (PMID 16415329)
- [Lipopolysaccharides co-treated with Ranitidine] results in increased expression of VEGFA mRNA (PMID 16415329)
- [Lipopolysaccharides co-treated with Ranitidine] results in increased expression of ZBTB10 mRNA (PMID 16415329)
- Ranitidine promotes the reaction [Lipopolysaccharides results in increased expression of ZFYVE27 mRNA] (PMID 16415329)

Effects on cell and tissue processes:
- Ranitidine inhibits the reaction [[Glucose deficiency co-treated with Oxygen deficiency] results in increased apoptotic process], in Cerebral Cortex, Neurons, Cells, Cultured (PMID 15322300)
- Ranitidine affects detection of oxidative stress, in Liver (PMID 24486436)
- Ranitidine inhibits the reaction [Aspirin results in decreased glutathione biosynthetic process], in Stomach (PMID 30885738)
- Ranitidine inhibits the reaction [[Indomethacin affects glutathione metabolic process] which results in decreased abundance of Glutathione], in Gastric Mucosa (PMID 30580614)
- Ranitidine inhibits the reaction [Indomethacin results in decreased glutathione peroxidase activity], in Stomach (PMID 28648817)
- Ranitidine results in increased histamine secretion mediated by immunoglobulin (PMID 1285366)
- Quercetin inhibits the reaction [[Ranitidine co-treated with Diclofenac] results in increased lipid catabolic process], in Intestines (PMID 28400101)
- [Ranitidine co-treated with Diclofenac] results in increased lipid catabolic process, in Intestines (PMID 28400101)
- Ranitidine inhibits the reaction [Aspirin results in increased lipid catabolic process], in Stomach (PMID 30885738)
- Ranitidine inhibits the reaction [Diclofenac results in increased lipid catabolic process], in Stomach (PMID 28400101)
- Ranitidine inhibits the reaction [[Indomethacin affects lipid catabolic process] which results in increased abundance of Malondialdehyde], in Gastric Mucosa (PMID 30580614)
- Ranitidine inhibits the reaction [Indomethacin results in increased lipid catabolic process], in Stomach (PMID 28648817)
- Ranitidine inhibits the reaction [Indomethacin results in increased positive regulation of apoptotic process], in Gastric Mucosa (PMID 29523851)
- Ranitidine inhibits the reaction [Indomethacin results in increased positive regulation of ERK1 and ERK2 cascade], in Gastric Mucosa (PMID 29523851)
- Ranitidine inhibits the reaction [Indomethacin results in increased positive regulation of gastric acid secretion], in Stomach (PMID 29523851)
- Ranitidine inhibits the reaction [Indomethacin results in increased prostaglandin production involved in inflammatory response], in Gastric Mucosa (PMID 29523851)
- Ranitidine inhibits the reaction [[Indomethacin results in increased prostaglandin production involved in inflammatory response] which results in increased secretion of Dinoprostone], in Gastric Mucosa (PMID 29523851)
- Ranitidine inhibits the reaction [Aspirin results in decreased superoxide dismutase activity], in Stomach (PMID 30885738)
- Ranitidine inhibits the reaction [Indomethacin results in decreased superoxide dismutase activity], in Stomach (PMID 28648817)
- Ranitidine inhibits the reaction [Indomethacin results in decreased superoxide dismutase activity], in Gastric Mucosa (PMID 30580614)
- Quercetin inhibits the reaction [[Ranitidine co-treated with Diclofenac] results in increased xanthine oxidase activity], in Intestines (PMID 28400101)
- [Ranitidine co-treated with Diclofenac] results in increased xanthine oxidase activity, in Intestines (PMID 28400101)
- Ranitidine inhibits the reaction [Diclofenac results in increased xanthine oxidase activity], in Stomach (PMID 28400101)
